Pathway figure: Some signal transduction pathways initiated by insulin (highly simplified in this figure)
Paper: Drug-Induced Glucose Metabolism Disorders: Role of Aryl Hydrocarbon Receptor. Alevtina Y. Grishanova, et al. J Xenobiot. 2025 Dec;15(6). PMC12733404, F1

Caption: Schematic diagram of some signal transduction pathways initiated by insulin (highly simplified in this figure). Insulin binds to the α-subunit of insulin receptor, causing conformational changes that allow autophosphorylation of several tyrosine residues on the β-subunit. In the AKT signaling pathway, the phosphotyrosine-binding domains of adaptor proteins, such as members of the IRS family of insulin receptor substrates, recognize β-subunit residues of the insulin receptor, leading to phosphorylation of key tyrosine residues on IRS proteins. Activation of AKT requires PI3K, which induces phosphorylation of AKT. Once activated, AKT leads to phosphorylation and inactivation of GSK, which activates glycogen synthase. AKT also directly activates the transcription factors mTOR and Fork-head. AKT plays a significant role in the translocation of GLUT4 to the plasma membrane, resulting in glucose entry into the cell. AMPK is proposed to interact with insulin signaling and GLUT4 translocation. AKT, activates protein kinase B; GLUT, glucose transporter; GSK3, glycogen synthase kinase 3; IRS, members of the insulin receptor substrate family; mTOR, mammalian target of rapamycin; PI3K, protein kinase 3′-phosphoinositide-dependent protein kinase-1
